Alpha-ribazole biosynthesis in Sinorhizobium sp

Class: Nucleoside biosynthesis

Sub-pathway: alpha-ribazole from 5,6-dimethylbenzimidazole
Step 1 of 2: Nicotinate-nucleotide--dimethylbenzimidazole phosphoribosyltransferase, gene cobU, UniProt P29935, EC 2.4.2.21
  5,6-dimethylbenzimidazole + nicotinate beta-D-ribonucleotide = alpha-ribazole 5'-phosphate + nicotinate + H(+) [RHEA:11196]
